Organism: Mus musculus

Ligands in cell-cell communication lists:
1. C1qb (Complement C1q subcomponent subunit B): listed by LIANA mouse consensus
2. Vtn (Vitronectin): listed by ConnectomeDB2025; inferred from the human pair; PMID 8900153

Receptor: C1qbp
Protein name: Complement component 1 Q subcomponent-binding protein, mitochondrial